Aromatic L-Aminoacid Decarboxylase Deficiency
Source: PathBank, through Pathway Commons. Organism: Homo sapiens.
Pathway Commons derived these pairs by rule from the database's reactions. Any PMIDs belong to those reactions, and may not test the pair.

Relations between its molecules:
DBH catalyses a step that precedes the step catalysed by PNMT [PMID 567644, 11900856, 13863458, 14416204].
DDC catalyses a step that precedes the step catalysed by DBH [PMID 567644, 4091266, 14416204].
TH catalyses a step that precedes the step catalysed by DDC [PMID 1540578, 2575455, 2590185, 4091266, 6127111, 8101641 and 2 more].
Each of dioxygen, dopamine, L-ascorbic acid is consumed under control of DBH.
Each of S-adenosyl-L-methionine, (R)-noradrenaline is consumed under control of PNMT.
L-dopa is consumed under control of DDC.
Each of L-tyrosine, L-erythro-5,6,7,8-tetrahydrobiopterin is consumed under control of TH.
Each of dioxygen, dopamine, L-ascorbic acid is used to produce (R)-noradrenaline, dehydroascorbic acid, water.
S-adenosyl-L-methionine is used to produce S-adenosyl-L-homocysteine [PMID 1528988, 1594447, 1847521, 1965190, 2001229, 2403362 and 29 more]; (R)-adrenaline.
L-dopa is used to produce dopamine.
L-tyrosine is used to produce L-dopa [PMID 5294951, 9920892, 10727395]; 7,8-dihydrobiopterin.
(R)-noradrenaline is used to produce (R)-adrenaline, S-adenosyl-L-homocysteine.
L-erythro-5,6,7,8-tetrahydrobiopterin is used to produce 7,8-dihydrobiopterin, L-dopa.
DBH controls production of (R)-noradrenaline, dehydroascorbic acid, water.
DDC controls production of dopamine.
PNMT controls production of (R)-adrenaline, S-adenosyl-L-homocysteine.
TH controls production of 7,8-dihydrobiopterin, L-dopa.
dioxygen reacts with L-ascorbic acid, dopamine.
S-adenosyl-L-methionine reacts with (R)-noradrenaline.
L-tyrosine reacts with L-erythro-5,6,7,8-tetrahydrobiopterin.
dopamine reacts with L-ascorbic acid.

Genes (4): DBH, DDC, PNMT, TH
Small molecules (13): (R)-adrenaline; (R)-noradrenaline; 7,8-dihydrobiopterin; L-ascorbic acid; L-dopa; L-erythro-5,6,7,8-tetrahydrobiopterin; L-tyrosine; S-adenosyl-L-homocysteine; S-adenosyl-L-methionine; dehydroascorbic acid; dioxygen; dopamine; water